Pathway figure: Pharmacoinformatics-based investigation of bioactive compounds of Rasam (South Indian recipe) against human cancer
Paper: Pharmacoinformatics-based investigation of bioactive compounds of Rasam (South Indian recipe) against human cancer. Arjun Kumar Kalimuthu, et al. Sci Rep. 2021;11:21488. PMC8563928, F1

Caption: The signaling pathway of MAPK6/ERK3.
